Tetrahydrofolate interconversion in Streptococcus gordonii (strain Challis / ATCC 35105 / BCRC 15272 / CH1 / DL1 / V288)

Class: One-carbon metabolism

Member: Bifunctional protein FolD, gene folD (SGO_0690), UniProt A8AW32, EC 1.5.1.5, 3.5.4.9
  (6R)-5,10-methylene-5,6,7,8-tetrahydrofolate + NADP(+) = (6R)-5,10-methenyltetrahydrofolate + NADPH [RHEA:22812]
  (6R)-5,10-methenyltetrahydrofolate + H2O = (6R)-10-formyltetrahydrofolate + H(+) [RHEA:23700]
  Evidence for the pathway: by sequence model
Member: Serine hydroxymethyltransferase, gene glyA (SGO_1151), UniProt A8AXC8, EC 2.1.2.1
  (6R)-5,10-methylene-5,6,7,8-tetrahydrofolate + glycine + H2O = (6S)-5,6,7,8-tetrahydrofolate + L-serine [RHEA:15481]
  Cofactors: pyridoxal 5'-phosphate
  Location: Cytoplasm
  Evidence for the pathway: by sequence model
